# RB1-HDAC1-BRG1 complex

Organism: Homo sapiens

## Subunits
Histone deacetylase 1 (HDAC1, UniProt Q13547), EC 3.5.1.98. Responsible for the deacetylation of lysine residues on the N-terminal part of the core histones (H2A, H2B, H3 and H4). Histone deacetylation gives a tag for epigenetic repression and plays an important role in transcriptional regulation, cell cycle progression and developmental events. Histone deacetylases act via the formation of large multiprotein complexes. Deacetylates SP proteins, SP1 and SP3, and regulates their function. Component of the BRG1-RB1-HDAC1 complex, which negatively regulates the CREST-mediated transcription in resting neurons. Upon calcium stimulation, HDAC1 is released from the complex and CREBBP is recruited, which facilitates transcriptional activation. Deacetylates TSHZ3 and regulates its transcriptional repressor activity. Deacetylates 'Lys-310' in RELA and thereby inhibits the transcriptional activity of NF-kappa-B. Deacetylates NR1D2 and abrogates the effect of KAT5-mediated relieving of NR1D2 transcription repression activity. Component of a RCOR/GFI/KDM1A/HDAC complex that suppresses, via histone deacetylase (HDAC) recruitment, a number of genes implicated in multilineage blood cell development. Involved in CIART-mediated transcriptional repression of the circadian transcriptional activator: CLOCK-ARNTL/BMAL1 heterodimer. Required for the transcriptional repression of circadian target genes, such as PER1, mediated by the large PER complex or CRY1 through histone deacetylation.
Retinoblastoma-associated protein (RB1, UniProt P06400). Key regulator of entry into cell division that acts as a tumor suppressor. Promotes G0-G1 transition when phosphorylated by CDK3/cyclin-C. Acts as a transcription repressor of E2F1 target genes. The underphosphorylated, active form of RB1 interacts with E2F1 and represses its transcription activity, leading to cell cycle arrest. Directly involved in heterochromatin formation by maintaining overall chromatin structure and, in particular, that of constitutive heterochromatin by stabilizing histone methylation. Recruits and targets histone methyltransferases SUV39H1, KMT5B and KMT5C, leading to epigenetic transcriptional repression. Controls histone H4 'Lys-20' trimethylation. Inhibits the intrinsic kinase activity of TAF1. Mediates transcriptional repression by SMARCA4/BRG1 by recruiting a histone deacetylase (HDAC) complex to the c-FOS promoter. In resting neurons, transcription of the c-FOS promoter is inhibited by BRG1-dependent recruitment of a phospho-RB1-HDAC1 repressor complex. Upon calcium influx, RB1 is dephosphorylated by calcineurin, which leads to release of the repressor complex (By similarity). In case of viral infections, interactions with SV40 large T antigen, HPV E7 protein or adenovirus E1A protein induce the disassembly of RB1-E2F1 complex thereby disrupting RB1's activity.
Transcription activator BRG1 (SMARCA4, UniProt P51532), EC 3.6.4.-. Transcriptional coactivator cooperating with nuclear hormone receptors to potentiate transcriptional activation. Component of the CREST-BRG1 complex, a multiprotein complex that regulates promoter activation by orchestrating a calcium-dependent release of a repressor complex and a recruitment of an activator complex. In resting neurons, transcription of the c-FOS promoter is inhibited by BRG1-dependent recruitment of a phospho-RB1-HDAC repressor complex. Upon calcium influx, RB1 is dephosphorylated by calcineurin, which leads to release of the repressor complex. At the same time, there is increased recruitment of CREBBP to the promoter by a CREST-dependent mechanism, which leads to transcriptional activation. The CREST-BRG1 complex also binds to the NR2B promoter, and activity-dependent induction of NR2B expression involves a release of HDAC1 and recruitment of CREBBP. Belongs to the neural progenitors-specific chromatin remodeling complex (npBAF complex) and the neuron-specific chromatin remodeling complex (nBAF complex). During neural development a switch from a stem/progenitor to a post-mitotic chromatin remodeling mechanism occurs as neurons exit the cell cycle and become committed to their adult state. The transition from proliferating neural stem/progenitor cells to post-mitotic neurons requires a switch in subunit composition of the npBAF and nBAF complexes. As neural progenitors exit mitosis and differentiate into neurons, npBAF complexes which contain ACTL6A/BAF53A and PHF10/BAF45A, are exchanged for homologous alternative ACTL6B/BAF53B and DPF1/BAF45B or DPF3/BAF45C subunits in neuron-specific complexes (nBAF). The npBAF complex is essential for the self-renewal/proliferative capacity of the multipotent neural stem cells. The nBAF complex along with CREST plays a role regulating the activity of genes essential for dendrite growth. SMARCA4/BAF190A may promote neural stem cell self-renewal/proliferation by enhancing Notch-dependent proliferative signals, while concurrently making the neural stem cell insensitive to SHH-dependent differentiating cues (By similarity). Acts as a corepressor of ZEB1 to regulate E-cadherin transcription and is required for induction of epithelial-mesenchymal transition (EMT) by ZEB1.